Organism: Pseudomonas fluorescens (strain SBW25)

Member: Thiazole synthase, gene thiG (PFLU_5773), UniProt C3K3L7, EC 2.8.1.10
  [ThiS sulfur-carrier protein]-C-terminal-Gly-aminoethanethioate + 2-iminoacetate + 1-deoxy-D-xylulose 5-phosphate = [ThiS sulfur-carrier protein]-C-terminal Gly-Gly + 2-[(2R,5Z)-2-carboxy-4-methylthiazol-5(2H)-ylidene]ethyl phosphate + 2 H2O + H(+) [RHEA:26297]
  Location: Cytoplasm
  Function: Catalyzes the rearrangement of 1-deoxy-D-xylulose 5-phosphate (DXP) to produce the thiazole phosphate moiety of thiamine. Sulfur is provided by the thiocarboxylate moiety of the carrier protein ThiS. In vitro, sulfur can be provided by H(2)S.
  Evidence for the pathway: by sequence model
Member: tRNA sulfurtransferase, gene thiI (PFLU_0349), UniProt C3K7D0, EC 2.8.1.4
  [ThiI sulfur-carrier protein]-S-sulfanyl-L-cysteine + a uridine in tRNA + 2 reduced [2Fe-2S]-[ferredoxin] + ATP + H(+) = [ThiI sulfur-carrier protein]-L-cysteine + a 4-thiouridine in tRNA + 2 oxidized [2Fe-2S]-[ferredoxin] + AMP + diphosphate [RHEA:24176]
  [ThiS sulfur-carrier protein]-C-terminal Gly-Gly-AMP + S-sulfanyl-L-cysteinyl-[cysteine desulfurase] + AH2 = [ThiS sulfur-carrier protein]-C-terminal-Gly-aminoethanethioate + L-cysteinyl-[cysteine desulfurase] + A + AMP + 2 H(+) [RHEA:43340]
  Location: Cytoplasm
  Evidence for the pathway: by sequence model

Sub-pathway: thiamine phosphate from 4-amino-2-methyl-5-diphosphomethylpyrimidine and 4-methyl-5-(2-phosphoethyl)-thiazole
Step 1 of 1: Thiamine-phosphate synthase, gene thiE (PFLU_5400), UniProt C3K2K2, EC 2.5.1.3
  2-[(2R,5Z)-2-carboxy-4-methylthiazol-5(2H)-ylidene]ethyl phosphate + 4-amino-2-methyl-5-(diphosphooxymethyl)pyrimidine + 2 H(+) = thiamine phosphate + CO2 + diphosphate [RHEA:47844]
  2-(2-carboxy-4-methylthiazol-5-yl)ethyl phosphate + 4-amino-2-methyl-5-(diphosphooxymethyl)pyrimidine + 2 H(+) = thiamine phosphate + CO2 + diphosphate [RHEA:47848]
  4-methyl-5-(2-phosphooxyethyl)-thiazole + 4-amino-2-methyl-5-(diphosphooxymethyl)pyrimidine + H(+) = thiamine phosphate + diphosphate [RHEA:22328]
  Cofactors: Mg(2+)
  Function: Condenses 4-methyl-5-(beta-hydroxyethyl)thiazole monophosphate (THZ-P) and 2-methyl-4-amino-5-hydroxymethyl pyrimidine pyrophosphate (HMP-PP) to form thiamine monophosphate (TMP).
  Evidence for the pathway: by sequence model

Pathway: thiamine diphosphate biosynthesis (cofactor biosynthesis) in Pseudomonas fluorescens (strain SBW25).
